Riboflavin biosynthesis in Methanothermobacter marburgensis (strain ATCC BAA-927 / DSM 2133 / JCM 14651 / NBRC 100331 / OCM 82 / Marburg) (Methanobacterium thermoautotrophicum)

Class: Cofactor biosynthesis

Member: 2-amino-5-formylamino-6-ribosylaminopyrimidin-4(3H)-one 5'-monophosphate deformylase, gene arfB (MTBMA_c10310), UniProt D9PWM7, EC 3.5.1.102
  2-amino-5-formylamino-6-(5-phospho-D-ribosylamino)pyrimidin-4(3H)-one + H2O = 2,5-diamino-6-(1-D-ribosylamino)pyrimidin-4(3H)-one 5'-phosphate + formate + H(+) [RHEA:27282]
  Cofactors: Fe(2+), Zn(2+)
  Function: Catalyzes the hydrolysis of the formamide of 2-amino-5-formylamino-6-ribosylamino-4(3H)-pyrimidinone 5'-monophosphate (FAPy) to form 2,5-diamino-6-ribosylamino-4(3H)-pyrimidinone 5'-phosphate (APy).
  Evidence for the pathway: by sequence model

Sub-pathway: riboflavin from 2-hydroxy-3-oxobutyl phosphate and 5-amino-6-(D-ribitylamino)uracil
Step 2 of 2: Riboflavin synthase, gene ribC (MTBMA_c05840), UniProt Q59587, EC 2.5.1.9
  2 6,7-dimethyl-8-(1-D-ribityl)lumazine + H(+) = 5-amino-6-(D-ribitylamino)uracil + riboflavin [RHEA:20772]
  Cofactors: Mg(2+)
  Regulation: Inhibited by EDTA.
  Function: The relatively low activity of this enzyme suggested that 6,7-dimethyl-8-ribityllumazine might not be its natural substrate.
